Automatic matches of the figure's words to Homo sapiens gene names (unchecked): NFE2L1, SREBF1, NRF1, RPTOR, MTOR

Caption: The mTORC1-SREBP-NRF1-Proteasome pathway. Growth factors and nutrients activate mTORC1, which promotes an increase in cellular protein synthesis. mTORC1 also stimulates activation of the SREBP1 transcription factor by promoting its processing and nuclear accumulation, which requires its trafficking to the Golgi, where it is proteolytically cleaved by 2 proteases, resulting in release of the N-terminus encompassing the mature active transcription factor. Mature SREBP1 binds to SRE sequences in the promoters of genes, including the enzymes of de novo lipid synthesis and NFE2L1, encoding the NRF1 transcription factor. NRF1 is synthesized as an ER transmembrane protein and must be processed to release the active transcription factor. Proteasome inhibitors stimulate this processing, but the nature of the physiological signal is currently unknown. Once activated, NRF1 goes to the nucleus and turns on a subset of genes containing AREs in their promoter, including those encoding all, or nearly all, subunits of the proteasome, leading to an increase in cellular proteasome content. See text for more details.
Paper: mTORC1 signaling activates NRF1 to increase cellular proteasome levels. Yinan Zhang, et al. Cell Cycle. 2015 Jul 3;14(13):2011-2017. PMC4613906, F1
Pathway figure: The mTORC1-SREBP-NRF1-Proteasome pathway
